Working model for the role of TAK1 lysine-72 in the negative regulation of TNFAlpha-induced NFKB activation
Lys48-linked TAK1 polyubiquitination at lysine-72 downregulates TNFα-induced NF-κB activation via mediating TAK1 degradation. Yihui Fan, et al. Cell Signal. ;24(7):1381-1389. PMC3580185, F7

A working model for the role of TAK1 lysine-72 in the negative regulation of TNFα-induced NF-κB activation. Upon TNFα binding to its receptor, TNFα receptor-mediated signaling events lead to Lys63-linked TAK1 polyubiquitination at lysine-158 and its activation. After activation, TAK1 is further modified by Lys48-linked polyubiquitination at lysine-72. Lys48-linked polyubiquitinated TAK1 is then degradated via ubiquitin/proteosome pathway to downregulate TAK1 mediated NF-κB activation.

Candidate Homo sapiens genes, from OCR of the figure and alias matching: TNF, TAB2, IK, RELA, REL, TRADD, TRAF2
